Pathway figure: The purine biosynthetic pathway is ubiquitous in most living organisms, and it is a ten-step process for converting phosphoribosyl pyrophosphate to inosine monophosphate
Paper: Complexed Structures of Formylglycinamide Ribonucleotide Amidotransferase from Thermotoga maritima Describe a Novel ATP-binding Protein Superfamily,. Mariya Morar, et al. Biochemistry. ;45(50):14880-14895. PMC2527724, S1

Caption: The purine biosynthetic pathway is ubiquitous in most living organisms, and it is a ten-step process for converting phosphoribosyl pyrophosphate to inosine monophosphate. Formyl glycinamide ribonucleotide amidotransferase (FGAR-AT), also known by its gene product name, PurL, catalyzes the fourth step in the pathway, conversion of formylglycinamide ribonucleotide (FGAR) to formylglycinamidine ribonucleotide (FGAM) ()(). In this reaction, glutamine is converted to glutamate releasing ammonia, which is incorporated into the amide of FGAR and ATP is converted to ADP and Pi.
